MNXR99698: (Gal)3 (Glc)1 (GlcNAc)1 (LFuc)2 (Cer)1 exchange

Reaction: (Gal)3 (Glc)1 (GlcNAc)1 (LFuc)2 (Cer)1 [side 1] = (Gal)3 (Glc)1 (GlcNAc)1 (LFuc)2 (Cer)1 [side 2]
Mass and charge balanced. Transport between compartments.
Compounds:
- (Gal)3 (Glc)1 (GlcNAc)1 (LFuc)2 (Cer)1 (MNXM7939; biggM:fucgalfucgalacglcgalgluside_hs), C63H109N2O36*, charge 0, SMILES [*]C(=O)N[C@@H](CO[C@@H]1O[C@H](CO)[C@@H](O[C@@H]2O[C@H](CO)[C@H](O)[C@H](O[C@@H]3O[C@H](CO)[C@@H](O[C@@H]4O[C@@H](C)[C@@H](O)[C@@H](O)[C@@H]4O)[C@H](O[C@@H]4O[C@H](CO)[C@H](O)[C@H](O[C@H]5O[C@H](CO)[C@H](O)[C@H](O)[C@H]5O)[C@H]4O[C@@H]4O[C@@H](C)[C@@H](O)[C@@H](O)[C@@H]4O)[C@H]3NC(C)=O)[C@H]2O)[C@H](O)[C@H]1O)[C@H](O)/C=C/CCCCCCCCCCCCC

The same reaction in each source database:
- BiGG EX_fucgalfucgalacglcgalgluside_hs_e ((Gal)3 (Glc)1 (GlcNAc)1 (LFuc)2 (Cer)1 exchange): (Gal)3 (Glc)1 (GlcNAc)1 (LFuc)2 (Cer)1 [model boundary] = (Gal)3 (Glc)1 (GlcNAc)1 (LFuc)2 (Cer)1 [extracellular]
- BiGG FUCGALFUCGALACGLCGALGLUSIDEte (Blood group intracellular transport): (Gal)3 (Glc)1 (GlcNAc)1 (LFuc)2 (Cer)1 [cytosol] = (Gal)3 (Glc)1 (GlcNAc)1 (LFuc)2 (Cer)1 [extracellular]
- BiGG FUCGALFUCGALACGLCGALGLUSIDEtg (Blood group intracellular transport): (Gal)3 (Glc)1 (GlcNAc)1 (LFuc)2 (Cer)1 [cytosol] = (Gal)3 (Glc)1 (GlcNAc)1 (LFuc)2 (Cer)1 [Golgi]
